L-valine biosynthesis in Sodalis glossinidius (strain morsitans)

Class: Amino-acid biosynthesis

Sub-pathway: L-valine from pyruvate
Step 2 of 4: Ketol-acid reductoisomerase (NADP(+)), gene ilvC (SG2391), UniProt Q2NQA9, EC 1.1.1.86
  (2R)-2,3-dihydroxy-3-methylbutanoate + NADP(+) = (2S)-2-acetolactate + NADPH + H(+) [RHEA:22068]
  (2R,3R)-2,3-dihydroxy-3-methylpentanoate + NADP(+) = (S)-2-ethyl-2-hydroxy-3-oxobutanoate + NADPH + H(+) [RHEA:13493]
  Cofactors: Mg(2+)
  Function: Involved in the biosynthesis of branched-chain amino acids (BCAA). Catalyzes an alkyl-migration followed by a ketol-acid reduction of (S)-2-acetolactate (S2AL) to yield (R)-2,3-dihydroxy-isovalerate. In the isomerase reaction, S2AL is rearranged via a Mg-dependent methyl migration to produce 3-hydroxy-3-methyl-2-ketobutyrate (HMKB). In the reductase reaction, this 2-ketoacid undergoes a metal-dependent reduction by NADPH to yield (R)-2,3-dihydroxy-isovalerate.
  Evidence for the pathway: by sequence model
Step 3 of 4: Dihydroxy-acid dehydratase, gene ilvD (SG2394), UniProt Q2NQA6, EC 4.2.1.9
  (2R)-2,3-dihydroxy-3-methylbutanoate => 3-methyl-2-oxobutanoate + H2O [RHEA:24809]
  (2R,3R)-2,3-dihydroxy-3-methylpentanoate => (S)-3-methyl-2-oxopentanoate + H2O [RHEA:27694]
  Cofactors: [2Fe-2S] cluster, Mg(2+)
  Evidence for the pathway: by sequence model
